MNXR198327: reaction in the MetaNetX namespace

Reaction: D-tagatopyranose + ATP = H(+) + ADP + keto-D-tagatose 6-phosphate
Mass and charge balanced.
Compounds:
- D-tagatopyranose (MNXM1364099; chebi:4249), C6H12O6, charge 0, SMILES OCC1(O)OC[C@@H](O)[C@H](O)[C@@H]1O
- ATP (MNXM3; chebi:30616), C10H12N5O13P3, charge -4, SMILES NC1=NC=NC2=C1N=CN2[C@@H]1O[C@H](COP(=O)([O-])OP(=O)([O-])OP(=O)([O-])[O-])[C@@H](O)[C@H]1O
- H(+) (MNXM1; mnx:PROTON), H, charge 1, SMILES [H+]
- ADP (MNXM40333; chebi:456216), C10H12N5O10P2, charge -3, SMILES NC1=NC=NC2=C1N=CN2[C@@H]1O[C@H](COP(=O)([O-])OP(=O)([O-])[O-])[C@@H](O)[C@H]1O
- keto-D-tagatose 6-phosphate (MNXM59036; chebi:134283), C6H11O9P, charge -2, SMILES O=C(CO)[C@@H](O)[C@@H](O)[C@H](O)COP(=O)([O-])[O-]

The same reaction in each source database:
- ModelSEED rxn43320: ATP + D-Tagatose = ADP + H+ + keto-D-tagatose 6-phosphate
